cyclic AMP biosynthesis

Organism: Mus musculus
Source: MouseCyc (gene list; steps from MetaCyc)

Identifier: PWY3DJ-1

Genes (61): Adcy7, Adcy1, Adcy3, Adcy2, Adcy4, Adcy8, Adcy6, Adcy9, Adcy5, Adcy10, Adcyap1r1, Adcyap1, Dock9, Lsg1, Gapvd1, Dock7, Dock6, Dock8, Garnl3, Dock10, Dock3, G3bp2, Rap1gap2, Mtg1, Ralgapa1, Adap2, Abr, Tbc1d15, Srgap1, Rgs17, Rab5b, Rab3ip, Gnaz, Gna15, Gna11, Agap2, Bcr, Arhgap9, Arhgap18, Rhoa, Rasa2, Rab6b, Rab27a, Rab11a, Arhgap32, Gnb5, Gnat1, Gnai2, Dnm2, Arhgef12, Tbc1d17, Arhgap33, Rras2, Ric8a, Rhog, Rabep2, Chn2, Arf5, Rasa4, Gm1527, Pdc
